N-Acetyl-N6,O-didemethylpuromycin-5'-phosphate (cpd04327) in ModelSEED biochemistry

formula C22H26N7O9P, charge -2, mass 564.0; SMILES CNc1ncnc2c1ncn2[C@@H]1O[C@H](COP(=O)([O-])[O-])[C@@H](NC(=O)[C@H](Cc2ccc(O)cc2)NC(C)=O)[C@H]1O; InChIKey SBVCMDTYCKPOOK-NVWDDTSBSA-L

KEGG C07029

Formed in:
- S-Adenosyl-L-methionine + N-Acetyl-N6,N6,O-tridemethylpuromycin-5'-phosphate <=> S-Adenosyl-homocysteine + H+ + N-Acetyl-N6,O-didemethylpuromycin-5'-phosphate (rxn03943, EC 2.-.-.-)
Consumed in:
- S-Adenosyl-L-methionine + N-Acetyl-N6,O-didemethylpuromycin-5'-phosphate <=> S-Adenosyl-homocysteine + H+ + N-Acetyl-O-demethylpuromycin-5'-phosphate (rxn03944, EC 2.-.-.-)